L-arginine biosynthesis in Pseudothermotoga lettingae (strain ATCC BAA-301 / DSM 14385 / NBRC 107922 / TMO) (Thermotoga lettingae)

Class: Amino-acid biosynthesis

Sub-pathway: N(2)-acetyl-L-ornithine from L-glutamate
Step 2 of 4: Acetylglutamate kinase, gene argB (Tlet_0367), UniProt A8F450, EC 2.7.2.8
  N-acetyl-L-glutamate + ATP = N-acetyl-L-glutamyl 5-phosphate + ADP [RHEA:14629]
  Location: Cytoplasm
  Evidence for the pathway: by sequence model
Step 3 of 4: N-acetyl-gamma-glutamyl-phosphate reductase, gene argC (Tlet_0365), UniProt A8F448, EC 1.2.1.38
  N-acetyl-L-glutamate 5-semialdehyde + phosphate + NADP(+) = N-acetyl-L-glutamyl 5-phosphate + NADPH + H(+) [RHEA:21588]
  Location: Cytoplasm
  Evidence for the pathway: by sequence model

Sub-pathway: carbamoyl phosphate from bicarbonate
Step 1 of 1: Carbamoyl phosphate synthase large chain, gene carB (Tlet_0370), UniProt A8F453, EC 6.3.4.16, 6.3.5.5
  hydrogencarbonate + L-glutamine + 2 ATP + H2O = carbamoyl phosphate + L-glutamate + 2 ADP + phosphate + 2 H(+) [RHEA:18633]
  hydrogencarbonate + NH4(+) + 2 ATP = carbamoyl phosphate + 2 ADP + phosphate + 2 H(+) [RHEA:18029]
  Cofactors: Mg(2+), Mn(2+)
  Evidence for the pathway: by sequence model

Sub-pathway: L-arginine from L-ornithine and carbamoyl phosphate
Step 1 of 3: Ornithine carbamoyltransferase, gene argF (Tlet_1729), UniProt A8F7Z9, EC 2.1.3.3
  carbamoyl phosphate + L-ornithine = L-citrulline + phosphate + H(+) [RHEA:19513]
  Location: Cytoplasm
  Evidence for the pathway: by sequence model
Step 2 of 3: Argininosuccinate synthase, gene argG (Tlet_0363), UniProt A8F446, EC 6.3.4.5
  L-citrulline + L-aspartate + ATP = 2-(N(omega)-L-arginino)succinate + AMP + diphosphate + H(+) [RHEA:10932]
  Location: Cytoplasm
  Evidence for the pathway: by sequence model
